Reaction: Glucuronide-thiomethyl-acetaminophen conjugate (MNXM1093077) [side 1] + H(+) (MNXM1) [side 2] + ADP (MNXM40333) [side 2] + phosphate (MNXM9) [side 2] = Glucuronide-thiomethyl-acetaminophen conjugate (MNXM1093077) [side 2] + ATP (MNXM3) [side 2] + H2O (WATER) [side 2]
Mass and charge balanced. Transport between compartments.
Compounds:
- Glucuronide-thiomethyl-acetaminophen conjugate (MNXM1093077; biggM:gtacmp)
- H(+) (MNXM1; mnx:PROTON), H, charge 1, SMILES [H+]
- ADP (MNXM40333; chebi:456216), C10H12N5O10P2, charge -3, SMILES NC1=NC=NC2=C1N=CN2[C@@H]1O[C@H](COP(=O)([O-])OP(=O)([O-])[O-])[C@@H](O)[C@H]1O
- phosphate (MNXM9; chebi:43474), HO4P, charge -2, SMILES [H]OP(=O)([O-])[O-]
- ATP (MNXM3; chebi:30616), C10H12N5O13P3, charge -4, SMILES NC1=NC=NC2=C1N=CN2[C@@H]1O[C@H](COP(=O)([O-])OP(=O)([O-])OP(=O)([O-])[O-])[C@@H](O)[C@H]1O
- H2O (WATER; mnx:WATER), H2O, charge 0, SMILES [H]O[H]

The same reaction in each source database:
- BiGG: ADP C10H12N5O10P2 [cytosol] + H+ [cytosol] + Phosphate [cytosol] + Glucuronide-thiomethyl-acetaminophen conjugate [extracellular] = ATP C10H12N5O13P3 [cytosol] + H2O H2O [cytosol] + Glucuronide-thiomethyl-acetaminophen conjugate [cytosol]

Names: Efflux of glucuronide-thiomethyl-acetaminophen conjugate into hepatic vein

Source identifiers: BiGG GTACMPtev
MetaNetX MNXR157919
